HLA2 beta chain
Type: protein family
Organism: Homo sapiens
Identifier: SIGNOR-PF90
Members: HLA-DRB1, P01912, HLA-DQB1, HLA-DPB1, HLA-DQB2, HLA-DRB4, HLA-DOB, HLA-DMB, HLA-DRB3, HLA-DRB5

Targets:
1. HLA2 beta chain (protein family) is a component of Class II MHC (complex). PMID 1311249